Reaction: 1-(11Z-octadecenoyl)-sn-glycero-3-phosphate (MNXM162884) + 2 H(+) (MNXM1) + a cis-vaccenoyl-[acp] (MNXM726717) = PA(18:1(11Z)/18:1(11Z)) (MNXM730915) + a soluble [acyl-carrier protein] (MNXM740695)
Mass and charge balanced.
Compounds:
- 1-(11Z-octadecenoyl)-sn-glycero-3-phosphate (MNXM162884; slm:000020624), C21H39O7P, charge -2, SMILES CCCCCC/C=C\CCCCCCCCCC(=O)OC[C@@H](O)COP(=O)([O-])[O-]
- H(+) (MNXM1; mnx:PROTON), H, charge 1, SMILES [H+]
- a cis-vaccenoyl-[acp] (MNXM726717; metacycM:Cis-vaccenoyl-ACPs), C32H57N3O9PS*2, charge -1, SMILES [*]N[C@@H](COP(=O)([O-])OCC(C)(C)[C@@H](O)C(=O)NCCC(=O)NCCSC(=O)CCCCCCCCC/C=C\CCCCCC)C([*])=O
- PA(18:1(11Z)/18:1(11Z)) (MNXM730915; chebi:89528), C39H73O8P, charge 0, SMILES CCCCCC/C=C\CCCCCCCCCC(=O)OC[C@H](COP(=O)(O)O)OC(=O)CCCCCCCCC/C=C\CCCCCC
- a soluble [acyl-carrier protein] (MNXM740695; metacycM:ACP), C14H25N3O8PS*2, charge -1, SMILES [*]N[C@@H](COP(=O)([O-])OCC(C)(C)[C@@H](O)C(=O)NCCC(=O)NCCS)C([*])=O

The same reaction in each source database:
- MetaCyc: a cis-vaccenoyl-[acp] + 1-cis-vaccenoyl-sn-glycerol-3-phosphate => 1,2-bis-cis-vaccenoyl-phosphatidate + a soluble [acyl-carrier protein]

Names: 1-acylglycerol-3-phosphate O-acyltransferase
EC numbers: 2.3.1.51 (1-acylglycerol-3-phosphate O-acyltransferase)
Source identifiers: MetaCyc RXN-17015
MetaNetX MNXR120581
